Metabolic pathway of l-Phe
Phenylketonuria: translating research into novel therapies. Gladys Ho, et al. Transl Pediatr. 2014 Apr;3(2):49-62. PMC4729111, F2

Metabolic pathway of l-Phe. The primary pathway (blue box) is the catalytic conversion of l-phe to l-Tyr by phenylalanine hydroxylase (PAH). In phenylketonuria (PKU), the deficiency of PAH enzyme leads to the production of phenylketones by an alternative pathway (red box). A third pathway (green box) can be found in plants and yeast involving the enzyme phenylalanine ammonia lyase (PAL).

Candidate Homo sapiens genes, from OCR of the figure and alias matching: GOT2, GOT1, DDC, PAH
